(R,R,R)-alpha-tocopherol (Homo sapiens): relations recorded in Recon X
These relations were computed from reaction records, so a cited paper may support only one of the underlying steps.

(R,R,R)-alpha-tocopherol is used to produce 13-hydroxy-alpha-tocopherol [PMID 11997390].